Pathway figure: Iron cycle in the tumor microenvironment (TME)
Paper: Iron Metabolism in the Tumor Microenvironment—Implications for Anti-Cancer Immune Response. Alessandro Sacco, et al. Cells. 2021 Feb;10(2):303. PMC7913036, F1
Possible Homo sapiens genes, matched automatically to the figure's text: TF, STAT3, LCN2, CD4, CD163, CP, IL1B

Caption: Iron cycle in the tumor microenvironment (TME). In the tumor cell, TFR1 internalizes Fe3+-loaded TF through an endocytosis-mediated mechanism. In addition, NTBI uptake is mediated by DMT1, ZIP8/14, and the L-type voltage-dependent calcium channels. When not used or stored, excess iron can be exported through FPN, an iron efflux pump coupled with HEPH or CP, two proteins with ferroxidase activity, to maintain iron homeostasis. FPN activity is decreased by hepcidin that directly binds to it. Inflammatory cytokines such as TNF-α, IL-1β, and IL-17 upregulate the NF-κB pathway while IL-6 acts on STAT3 pathway. Macrophages are major actors for iron metabolism, exportation, and storage in the tumor microenvironment. They can supply iron to support tumor growth by multiple transport pathways. Activated macrophages sequester iron through TF via TFR1 or through NTBI via ZIP8/14 transporters. Furthermore, hemopexin-heme and haptoglobin-hemoglobin, whose uptake is mediated by the interaction with CD91 and CD163, respectively, are consumed into endosomes. The iron-binding glycoprotein Lactoferrin colocalizes with LCN2, which, in turn, sequesters iron in the extracellular space and stabilize MMP-, thus promoting cell survival and EMT. FtH can be accumulated in circulating T cells preserving immune functions. Moreover, T cells can secret cytokines like TNF-α and IFN-γ, which increase DMT1 and decrease FPN level, resulting in increased iron retention. Abbreviations used: TFR-1, transferrin receptor; TF, transferrin; DMT1, divalent Metal (Ion) transporter 1; FPN, ferroportin; HEPH, hephaestin; CP, ceruloplasmin; TNF- α, tumor necrosis factor-α; IL-1β, interleukin-1β; IL-17, interleukin-17; LCN2, lipocalin 2; NF-κB, nuclear factor kappa-light-chain-enhancer of activated B cells; IL-6, interleukin-6; STAT3, signal transducer and activator of transcription 3; NTBI, non-transferrin bound iron; ZIP8/14, ZRT/IRT-like protein 8/14; CD91, cluster of differentiation 91; CD163, cluster of differentiation 163; MMP-9, matrix metalloproteinases-9; EMT, epithelial-mesenchymal transition; IFN-γ, interferon-γ.
